Tnpo2 (MGI:MGI:2384849)
GO-CAM causal activity model. Organism: Mus musculus.

Annotated activities:
- Tnpo2 acts causally upstream of or within negative regulation of muscle cell differentiation (occurs in myoblast) [mutant phenotype: PMID 17475777]
- Tnpo2 acts causally upstream of or within protein import into nucleus (occurs in myoblast; input Elavl1) [mutant phenotype: PMID 17475777]
- Tnpo2 has protein binding; input Elavl1 [physical interaction: PMID 17475777]
- Tnpo2 has protein binding; input Rabl2; occurs in testis [physical interaction: PMID 23055941]